EC 2.4.1.305: UDP-Glc:alpha-D-GlcNAc-glucosaminyl-diphosphoundecaprenol beta-1,3-glucosyltransferase (BRENDA)
Reaction: UDP-alpha-D-glucose + N-acetyl-alpha-D-glucosaminyl-diphospho-ditrans,octacis-undecaprenol = UDP + beta-D-Glc-(1->3)-alpha-D-GlcNAc-diphospho-ditrans,octacis-undecaprenol
Class: Transferases > Glycosyltransferases > Hexosyltransferases
Synonyms: UDP-Glc:GlcNAc-pyrophosphate-lipid beta-1,3-glucosyltransferase, WfaP, WfgD
MetaCyc pathways: Escherichia coli serotype O:152 O antigen biosynthesis; Escherichia coli serotype O:56 O antigen biosynthesis

Protein:
- wfaP (Q077R2); Escherichia coli serotype O56 [Brockhausen 2008]
- wfgD (B5L3F2); Escherichia coli serotype O152 [Brockhausen 2008]
- wfgD (B5L3F2), wfaP (Q077R2); Escherichia coli [Brockhausen 2008]

Natural substrates and products:
- UDP-alpha-D-glucose + N-acetyl-alpha-D-glucosaminyl-diphospho-ditrans,octacis-undecaprenol -> UDP + beta-D-Glc-(1->3)-alpha-D-GlcNAc-diphospho-ditrans,octacis-undecaprenol (the enzyme catalyzes the formation of the Glc-(1->3)-GlcNAc linkage in the repeating units of the O-antigen oligosaccharide of Escherichia coli serotype O152); Escherichia coli, Escherichia coli serotype O152 [Brockhausen 2008]
- UDP-alpha-D-glucose + N-acetyl-alpha-D-glucosaminyl-diphospho-ditrans,octacis-undecaprenol -> UDP + beta-D-Glc-(1->3)-alpha-D-GlcNAc-diphospho-ditrans,octacis-undecaprenol (the enzyme catalyzes the formation of the Glc-1-3-GlcNAc linkage in the repeating units of the O-antigen oligosaccharide Of Escherichia coli serotype O56); Escherichia coli, Escherichia coli serotype O56 [Brockhausen 2008]

Substrates and products:
- no activity with N-butyryl-glucosamine-beta-1-thio-2-naphthyl as acceptor substrate; Escherichia coli, Escherichia coli serotype O56, Escherichia coli serotype O152 [Brockhausen 2008]
- UDP-alpha-D-glucose + alpha-D-GlcNAc-diphospho-(CH2)9-CH3 -> UDP + beta-D-Glc-(1->3)-alpha-D-GlcNAc-diphospho-(CH2)9-CH3 (150% of the activity compared to N-acetyl-alpha-D-glucosaminyl-diphospho-11-phenoxyundecaprenol as acceptor substrate); Escherichia coli, Escherichia coli serotype O152 [Brockhausen 2008]
- UDP-alpha-D-glucose + alpha-D-GlcNAc-diphospho-16-phenoxyhexadecanol -> UDP + beta-D-Glc-(1->3)-alpha-D-GlcNAc-diphospho-16-phenoxyhexadecanol; Escherichia coli, Escherichia coli serotype O152 [Brockhausen 2008]
- UDP-alpha-D-glucose + alpha-D-GlcNAc-diphospho-6-phenoxyhexanol -> UDP + beta-D-Glc-(1->3)-alpha-D-GlcNAc-diphospho-6-phenoxyhexanol; Escherichia coli, Escherichia coli serotype O152 [Brockhausen 2008]
- UDP-alpha-D-glucose + N-acetyl-alpha-D-glucosaminyl-diphospho-(CH2)9-CH3 -> UDP + beta-D-Glc-(1->3)-alpha-D-GlcNAc-diphospho-(CH2)9-CH3 (32% of the activity compared to N-acetyl-alpha-D-glucosaminyl-diphospho-11-phenoxyundecaprenol as acceptor substrate); Escherichia coli, Escherichia coli serotype O56 [Brockhausen 2008]
- UDP-alpha-D-glucose + N-acetyl-alpha-D-glucosaminyl-diphospho-11-phenoxyundecanol -> UDP + beta-D-Glc-(1->3)-alpha-D-GlcNAc-diphospho-11-phenoxyundecanol (the enzyme requires the diphosphate-sugar linkage in the acceptor substrate for full activity. Substrates lacking diphosphate linked to GlcNAc are inactive. An acceptor analog containing a single phosphate group (D-GlcNAc-alpha-P-(CH2)11-O-Ph) shows 1% activity. The phenyl group is not required for activity. The length of the aliphatic chain of acceptor substrates also contributes to the activity. The synthetic acceptor N-acetyl-alpha-D-glucosaminyl-diphospho-11-phenoxyundecaprenol is an analog of the natural undecaprenol-diphosphate-sugar acceptor substrate. No activity with CMP-sialic acid, UDP-GlcNAc, UDP-GalNAc, or GDP-Man as donor substrate. UDP-Gal shows 0.6% of the activity compared to UDP-D-glucose); Escherichia coli, Escherichia coli serotype O56 [Brockhausen 2008]
- UDP-alpha-D-glucose + N-acetyl-alpha-D-glucosaminyl-diphospho-11-phenoxyundecanol -> UDP + beta-D-Glc-(1->3)-alpha-D-GlcNAc-diphospho-11-phenoxyundecanol (the enzyme requires the diphosphate-sugar linkage in the acceptor substrate for full activity. Substrates lacking diphosphate linked to GlcNAc are inactive. An acceptor analog containing a single phosphate group (D-GlcNAc-alpha-diphospho-11-phenoxyundecanol) shows 11% activity. The phenyl group is not required for activity. The length of the aliphatic chain of acceptor substrates also contributes to the activity. The synthetic acceptor N-acetyl-alpha-D-glucosaminyl-diphospho-11-phenoxyundecaprenol is an analog of the natural undecaprenol-pyrophosphate-sugar acceptor substrate. No activity with CMP-sialic acid, UDP-GlcNAc, UDP-GalNAc, or GDP-Man as donor substrate. UDP-Gal shows 0.2% of the activity compared to UDP-D-glucose); Escherichia coli [Brockhausen 2008]
- UDP-alpha-D-glucose + N-acetyl-alpha-D-glucosaminyl-diphospho-16-phenoxyhexadecanol -> UDP + beta-D-Glc-(1->3)-alpha-D-GlcNAc-diphospho-16-phenoxyhexadecanol; Escherichia coli, Escherichia coli serotype O56 [Brockhausen 2008]
- UDP-alpha-D-glucose + N-acetyl-alpha-D-glucosaminyl-diphospho-6-phenoxyhexanol -> UDP + beta-D-Glc-(1->3)-alpha-D-GlcNAc-diphospho-6-phenoxyhexanol; Escherichia coli [Brockhausen 2008]

Metals and ions:
- no activation by Ni2+, Cu2+, Pb2+, Zn2+, and Ca2+; Escherichia coli [Brockhausen 2008]
- no activation by Ni2+, Cu2+, Pb2+, Zn2+, and Ca2+ significantly supported the glucosyltransferase activities; Escherichia coli [Brockhausen 2008]
- Co2+ (cobalt(II)-acetate supports glucosyltransferase activity but much less than with MnCl2); Escherichia coli [Brockhausen 2008]
- Mg2+ (both MnCl2 and MgCl2 are efficient activators at 5 mM concentration); Escherichia coli [Brockhausen 2008]
- Mn2+ (both MnCl2 and MgCl2 are efficient activators at 5 mM concentration. The enzyme is fully active at MnCl2 concentrations between 0.5 and 25 mM); Escherichia coli [Brockhausen 2008]

Inhibitors (-):
- CHAPS (0.5%, 41% inhibition; 0.5%, 75% inhibition); Escherichia coli [Brockhausen 2008]
- Co2+ (the addition of 5 mM Co2+ reduces the activation by 5 mM MnCl2 of the enzyme by 45%; the addition of 5 mM Co2+ reduces the activation by 5 mM MnCl2 of the enzyme by 76%); Escherichia coli [Brockhausen 2008]
- EDTA; Escherichia coli [Brockhausen 2008]
- octyl-beta-D-glucoside (0.5%, 15% inhibition; 0.5%, 78% inhibition); Escherichia coli [Brockhausen 2008]
- Triton X-100; Escherichia coli [Brockhausen 2008]

KM:
- 0.14 mM for UDP-alpha-D-glucose (pH 7.0, 37°C, assayed with bacterial membranes); Escherichia coli [Brockhausen 2008]
- 0.5 mM for UDP-alpha-D-glucose (pH 7.0, 37°C, assayed with bacterial membranes); Escherichia coli [Brockhausen 2008]
- for N-acetyl-alpha-D-glucosaminyl-diphospho-11-phenoxyundecanol (it is not possible to determine the accurate Km and Vmax values for the standard acceptor substrate D-GlcNAc-alpha-diphospho-(CH2)11-O-Ph due to its hydrophobic character); Escherichia coli [Brockhausen 2008]
- for N-acetyl-alpha-D-glucosaminyl-diphospho-ditrans,octacis-undecaprenol (it is not possible to determine the accurate Km and Vmax values for the standard acceptor substrate N-acetyl-D-glucosaminyl-alpha-diphospho-11-phenoxyundecaprenol due to its hydrophobic character); Escherichia coli [Brockhausen 2008]

Specific activity:
- 0.0022 µmol/min/mg (pH 7.0, 37°C, assayed with bacterial membranes); Escherichia coli [Brockhausen 2008]
- 0.025 µmol/min/mg (pH 7.0, 37°C, assayed with bacterial membranes); Escherichia coli [Brockhausen 2008]

Localisation:
- membrane; Escherichia coli [Brockhausen 2008]

Subunits:
- x * 55000, SDS-PAGE; Escherichia coli [Brockhausen 2008]
- x * 55400, SDS-PAGE; Escherichia coli [Brockhausen 2008]

Molecular weight:
- 55000 Da (SDS-PAGE); Escherichia coli [Brockhausen 2008]
- 55400 Da (SDS-PAGE); Escherichia coli [Brockhausen 2008]

pH optimum:
- 6; Escherichia coli [Brockhausen 2008]
- 6.5; Escherichia coli [Brockhausen 2008]
- 7 (assay at); Escherichia coli [Brockhausen 2008]

pH range:
- 5-9 (pH 5.0: about 60% of maximal activity, pH 9.0: about 40% of maximal activity); Escherichia coli [Brockhausen 2008]
- 5-9 (pH 5.0: about 75% of maximal activity, pH 9.0: about 75% of maximal activity); Escherichia coli [Brockhausen 2008]

Temperature optimum:
- 37 °C (assay at); Escherichia coli [Brockhausen 2008]

Storage:
- -20°C, stable for several weeks; Escherichia coli [Brockhausen 2008]
- 4°C, stable for several days; Escherichia coli [Brockhausen 2008]

Purification:
- purified protein has no enzyme activity. The native enzyme is associated with membranes which may be essential for their function; Escherichia coli [Brockhausen 2008]

Names used:
- UDP-Glc:GlcNAc-pyrophosphate-lipid beta-1,3-glucosyltransferase; Escherichia coli [Brockhausen 2008]
- WfaP; Escherichia coli [Brockhausen 2008]
- WfgD; Escherichia coli [Brockhausen 2008]

References:
[Brockhausen 2008] Brockhausen, I.; Hu, B.; Liu, B.; Lau, K.; Szarek, W.A.; Wang, L.; Feng, L. Characterization of two beta-1,3-glucosyltransferases from Escherichia coli serotypes O56 and O152 (2008), J. Bacteriol., 190, 4922-4932.